Transport systems of one family in the Transporter Classification Database (Putative transport proteins).

Uncharacterized protein of 516 aas and 11 TMSs.
  Example: UP of Candidatus Beckwithbacteria bacterium
  Protein: KKU35680 - KKU35680.1 hypothetical protein UX50_C0002G0107 - Candidatus Beckwithbacteria bacterium GW2011_GWA1_46_30 - 11 TMS

Uncharacterized protein of 617 aas and 10 TMSs
  Example: UP of Myxococcus hansupus
  Protein: WP_002634577.1 - hypothetical protein - Myxococcus hansupus - 9 TMS

Uncharacterized protein of 526 aas and 10 or 11 TMSs.
  Example: UP of Granulicella mallensis
  Protein: AEU36115.1 - hypothetical protein AciX8_1777 - Granulicella mallensis MP5ACTX8 - 11 TMS

Uncharacterized protein of 617 aas and 12 TMSs in a 1 + 6 + 6 arrangement.
  Example: UP of Saprospira grandis
  Protein: WP_015691163.1 - hypothetical protein - Saprospira grandis - 13 TMS

Uncharacterized protein of 524 aas and 13 TMSs.
  Example: UP of Eudoraea adriatica
  Protein: WP_019670901.1 - hypothetical protein - Eudoraea adriatica - 11 TMS

Uncharacterized protein of 584 aas and 11 - 12 TMSs.
  Example: UP of Gluconacetobacter diazotrophicus
  Protein: WP_012553327.1 - hypothetical protein - Gluconacetobacter diazotrophicus - 12 TMS

Uncharacterized protein of 637 aas and 13 TMSs.
  Example: UP of Methylosarcina lacus
  Protein: WP_051459766.1 - hypothetical protein - Methylosarcina lacus - 14 TMS

Uncharacterized protein of 592 aas and 11 TMSs
  Example: UP of Mariniblastus fucicola
  Protein: WP_075082055.1 - hypothetical protein - Mariniblastus fucicola - 11 TMS

Uncharacterized protein of 549 aas and 13 TMSs.
  Example: UP of Candidatus Woesebacteria bacterium
  Protein: OGM24779.1 - hypothetical protein A2715_03370 - Candidatus Woesebacteria bacterium RIFCSPHIGHO2_01_FULL_39_32 - 13 TMS

Uncharacterized protein of 583 aas and 11 or 12 TMSs.
  Example: UP of Candidatus Handelsmanbacteria bacterium
  Protein: OGG52187.1 - hypothetical protein A3F84_03755 - Candidatus Handelsmanbacteria bacterium RIFCSPLOWO2_12_FULL_64_10 - 11 TMS

Together, these records describe The Uncharacterized Prokaryotic 10 - 12 TMS Protein-1 (UPP1) Family (TC 9.B.240).